L-methionine biosynthesis via salvage pathway in Mus musculus (Mouse)

Class: Amino-acid biosynthesis

Sub-pathway: S-methyl-5-thio-alpha-D-ribose 1-phosphate from S-methyl-5'-thioadenosine (phosphorylase route)
Step 1 of 1: S-methyl-5'-thioadenosine phosphorylase, gene Mtap, UniProt Q9CQ65, EC 2.4.2.28
  S-methyl-5'-thioadenosine + phosphate => 5-(methylsulfanyl)-alpha-D-ribose 1-phosphate + adenine [RHEA:11852] PMID:12824877
  Location: Cytoplasm. Nucleus
  Evidence for the pathway: by sequence model

Sub-pathway: L-methionine from S-methyl-5-thio-alpha-D-ribose 1-phosphate
Step 1 of 6: Methylthioribose-1-phosphate isomerase, gene Mri1, UniProt Q9CQT1, EC 5.3.1.23
  5-(methylsulfanyl)-alpha-D-ribose 1-phosphate = 5-(methylsulfanyl)-D-ribulose 1-phosphate [RHEA:19989]
  Location: Cytoplasm. Nucleus
  Function: Catalyzes the interconversion of methylthioribose-1-phosphate (MTR-1-P) into methylthioribulose-1-phosphate (MTRu-1-P).
  Evidence for the pathway: by sequence model
Step 2 of 6: Methylthioribulose-1-phosphate dehydratase, gene Apip, UniProt Q9WVQ5, EC 4.2.1.109
  5-(methylsulfanyl)-D-ribulose 1-phosphate = 5-methylsulfanyl-2,3-dioxopentyl phosphate + H2O [RHEA:15549]
  Cofactors: Zn(2+)
  Location: Cytoplasm
  Function: Catalyzes the dehydration of methylthioribulose-1-phosphate (MTRu-1-P) into 2,3-diketo-5-methylthiopentyl-1-phosphate (DK-MTP-1-P). Functions in the methionine salvage pathway, which plays a key role in cancer, apoptosis, microbial proliferation and inflammation. May inhibit the CASP1-related inflammatory response (pyroptosis), the CASP9-dependent apoptotic pathway and the cytochrome c-dependent and APAF1-mediated cell death.
  Evidence for the pathway: by sequence model
Step 3 of 6: Enolase-phosphatase E1, gene Enoph1, UniProt Q8BGB7, EC 3.1.3.77
  5-methylsulfanyl-2,3-dioxopentyl phosphate + H2O = 1,2-dihydroxy-5-(methylsulfanyl)pent-1-en-3-one + phosphate [RHEA:21700]
  Cofactors: Mg(2+)
  Location: Cytoplasm. Nucleus
  Evidence for the pathway: by sequence model
Step 4 of 6: Enolase-phosphatase E1, gene Enoph1, UniProt Q8BGB7, EC 3.1.3.77
  5-methylsulfanyl-2,3-dioxopentyl phosphate + H2O = 1,2-dihydroxy-5-(methylsulfanyl)pent-1-en-3-one + phosphate [RHEA:21700]
  Cofactors: Mg(2+)
  Location: Cytoplasm. Nucleus
  Evidence for the pathway: by sequence model
Step 5 of 6: Acireductone dioxygenase, gene Adi1, UniProt Q99JT9, EC 1.13.11.54, 1.13.11.53
  1,2-dihydroxy-5-(methylsulfanyl)pent-1-en-3-one + O2 = 4-methylsulfanyl-2-oxobutanoate + formate + 2 H(+) [RHEA:24504] PMID:26858196
  1,2-dihydroxy-5-(methylsulfanyl)pent-1-en-3-one + O2 = 3-(methylsulfanyl)propanoate + CO + formate + 2 H(+) [RHEA:14161] PMID:26858196
  Cofactors: Fe(2+), Ni(2+)
  Location: Cytoplasm. Nucleus. Cell membrane; Peripheral membrane protein; Cytoplasmic side
  Evidence for the pathway: by sequence model
